D-galactarate degradation I

Organisms with evidence: Escherichia coli str. K-12 substr. MG1655, Pseudomonas simiae, Sulfurisphaera tokodaii, Methylorubrum extorquens AM1
Source: MetaCyc

Reactions in order:
1. galactarate => 5-dehydro-4-deoxy-D-glucarate + H2O (EC 4.2.1.42; GALACTARDEHYDRA-RXN)
   enzyme: D-galactarate dehydratase, gene not recorded
   enzyme: galactarate dehydratase [Escherichia coli], encoded by garD (b3128); cofactors: Fe2+; activated by 2-mercaptoethanol; inhibited by diphosphate, citrate, cacodylate, phosphate, potassium cyanide; located in cytosol
2. 5-dehydro-4-deoxy-D-glucarate <=> pyruvate + tartronate semialdehyde (EC 4.1.2.20; KDGALDOL-RXN)
   enzyme: α-dehydro-β-deoxy-D-glucarate aldolase [Escherichia coli], encoded by garL (b3126); cofactors: Mg2+; inhibited by hydrogen cyanide, 3-deoxy-α-D-manno-2-octulosonate (competitive), a hexuronate, diphosphate, 2-dehydro-3-deoxy-D-gluconate 6-phosphate (competitive), a hexaric acid, EDTA, fluoride, a pentaric acid, bromide, a tetrarate, ketodeoxyheptonate, D-glucarate, 2-keto-D-gluconate (competitive), chloride, nitrate, a xylarate, galactarate, a hexonic acid, acetate; located in cytosol
3. tartronate semialdehyde + NAD(P)H + H+ => (R)-glycerate + NAD(P)+ (EC 1.1.1.60; TSA-REDUCT-RXN)
   enzyme: tartronate semialdehyde reductase [Escherichia coli], encoded by garR (b3125); located in cytosol
4. (R)-glycerate + ATP => H+ + 2-phospho-D-glycerate + ADP (EC 2.7.1.165; GKI-RXN)
   enzyme: glycerate 2-kinase [Escherichia coli], encoded by glxK (b0514), garK (b3124); located in cytosol
   enzyme: glycerate 2-kinase, gene not recorded; activated by ammonium (allosteric), K+ (allosteric)
   enzyme: glycerate 2-kinase [Pseudomonas simiae], encoded by PS417_13970 (A0A1N7UI49)
   enzyme: glycerate 2-kinase, gene not recorded
   enzyme: glycerate 2-kinase [Sulfolobus tokodaii], encoded by ST2037 (STK_20370); cofactors: Co2+
   enzyme: glycerate 2-kinase [Methylobacterium extorquens], encoded by gckA; located in cytosol

Genes (8): garD, garL, garR, glxK, PS417_13970, garK, ST2037, gckA

Identifier: GALACTARDEG-PWY
Synonyms: D-galactarate catabolism
Pathway class: D-Galactarate Degradation
Part of: superpathway of D-glucarate and D-galactarate degradation; superpathway of microbial D-galacturonate and D-glucuronate degradation
Expected taxonomic range: Bacteria
